MNXR154321: Acyl-CoA: diacylglycerol acyltransferase (16:0/16:1(9Z)/16:1(9Z))

Reaction: 1,2-Diacyl-sn-glycerol(16:0/16:1(9Z)) + (9Z)-hexadecenoyl-CoA = Triacylglycerol (16:0/16:1(9Z)/16:1(9Z)) + CoA
Not balanced or not checked.
Compounds:
- 1,2-Diacyl-sn-glycerol(16:0/16:1(9Z)) (MNXM1091511; biggM:12dgr1601619Z)
- (9Z)-hexadecenoyl-CoA (MNXM1364251; chebi:61540), C37H60N7O17P3S, charge -4, SMILES CCCCCC/C=C\CCCCCCCC(=O)SCCNC(=O)CCNC(=O)[C@H](O)C(C)(C)COP(=O)([O-])OP(=O)([O-])OC[C@H]1O[C@@H](N2C=NC3=C2N=CN=C3N)[C@H](O)[C@@H]1OP(=O)([O-])[O-]
- Triacylglycerol (16:0/16:1(9Z)/16:1(9Z)) (MNXM1094177; biggM:tag1601619Z1619Z)
- CoA (MNXM727276; chebi:57287), C21H32N7O16P3S, charge -4, SMILES CC(C)(COP(=O)([O-])OP(=O)([O-])OC[C@H]1O[C@@H](N2C=NC3=C2N=CN=C3N)[C@H](O)[C@@H]1OP(=O)([O-])[O-])[C@@H](O)C(=O)NCCC(=O)NCCS

The same reaction in each source database:
- BiGG ACOADAGAT_PALM_HDE_HDE_c (Acyl-CoA: diacylglycerol acyltransferase (16:0/16:1(9Z)/16:1(9Z))): Coenzyme A + Triacylglycerol (16:0/16:1(9Z)/16:1(9Z)) = Hexadecenoyl-CoA (n-C16:1CoA) + 1,2-Diacyl-sn-glycerol(16:0/16:1(9Z))
